Transaldolase Deficiency (SMP0000520, PW000496)

Organism: Homo sapiens
Category: Metabolite Pathway / Disease

Summary
Transaldolase deficiency, also known as Eyaid syndrome or TALDO deficiency, is a desease caused by homozygous or compound heterozygous mutations in the TALDO1 gene that encodes for transaldolase. The mutation found in one study was a base pair deletion leading to a premature truncation of the protein, preventing its activity in the cell. Other mutations reported in other studies include other deletions or homozygous base pair substitutions that cause a misfolded and non-functional protein. Transaldolase is an enzyme that reversibly converts D-erythrose 4-phosphate and fructose 6-phosphate to D-sedoheptulose 7-phosphate and D-glyceraldehyde 3-phosphate, as a part of the pentose phosphate pathway. Almost all affected patients show hepatosplenomegaly, liver dysfunction, low counts for all blood cell types, cardiac defects, and come from consanguinous families. They also show dysmorphic features, including a triangular face, low set ears, and a wide mouth with thin lips. Other signs include abnormal concentrations of polyols in urine and plasma, as well as ribose-, xylulose-, and ribulose-5-phosphate being elevated in urine.

Reactions
1. β-D-Glucose 6-phosphate + NADP => Gluconolactone + NADPH; catalysed by Glucose-6-phosphate 1-dehydrogenase (G6PD); EC 1.1.1.49; in Cytosol
2. Gluconolactone + Water => 6-Phosphogluconic acid; catalysed by 6-phosphogluconolactonase (PGLS); EC 3.1.1.31; in Cytosol
3. 6-Phosphogluconic acid + NADP => D-Ribulose 5-phosphate + Carbon dioxide + NADPH; catalysed by 6-phosphogluconate dehydrogenase, decarboxylating (PGD); EC 1.1.1.44; in Cytosol
4. D-Ribulose 5-phosphate => Xylulose 5-phosphate; catalysed by Ribulose-phosphate 3-epimerase (RPE); EC 5.1.3.1; in Cytosol
5. Xylulose 5-phosphate + D-Erythrose 4-phosphate <=> D-Glyceraldehyde 3-phosphate + Fructose 6-phosphate; catalysed by Transketolase (TKT); EC 2.2.1.1; in Cytosol
6. D-Glyceraldehyde 3-phosphate + Acetaldehyde <=> Deoxyribose 5-phosphate; catalysed by Putative deoxyribose-phosphate aldolase (DERA); EC 4.1.2.4; in Cytosol
7. Fructose 6-phosphate <=> Glucose 6-phosphate; catalysed by Glucose-6-phosphate isomerase (GPI); EC 5.3.1.9; in Cytosol
8. D-Erythrose 4-phosphate + Fructose 6-phosphate <=> D-Sedoheptulose 7-phosphate + D-Glyceraldehyde 3-phosphate; catalysed by Transaldolase (TALDO1); EC 2.2.1.2; in Cytosol
9. D-Sedoheptulose 7-phosphate + D-Glyceraldehyde 3-phosphate <=> Xylulose 5-phosphate + D-Ribose 5-phosphate; catalysed by Transketolase (TKT); EC 2.2.1.1; in Cytosol
10. Adenosine triphosphate + D-Ribose 5-phosphate <=> Adenosine monophosphate + Phosphoribosyl pyrophosphate; catalysed by Ribose-phosphate pyrophosphokinase 3 (PRPS1L1); EC 2.7.6.1; in Cytosol
11. Adenosine triphosphate + Fructose 6-phosphate => Adenosine diphosphate + Fructose 1,6-bisphosphate; catalysed by 6-phosphofructokinase, liver type (PFKL); EC 2.7.1.11; in Cytosol
12. Fructose 1,6-bisphosphate + Water => Phosphate + Fructose 6-phosphate; catalysed by Fructose-1,6-bisphosphatase 1 (FBP1); EC 3.1.3.11; in Cytosol
13. Fructose 1,6-bisphosphate <=> Dihydroxyacetone phosphate + D-Glyceraldehyde 3-phosphate; catalysed by Fructose-bisphosphate aldolase A (ALDOA); EC 4.1.2.13; in Cytosol
14. D-Ribulose 5-phosphate <=> D-Ribose 5-phosphate; catalysed by Ribose-5-phosphate isomerase (RPIA); EC 5.3.1.6; in Cytosol
15. Deoxyribose 1-phosphate + Adenosine triphosphate <=> Deoxyribose 5-phosphate + Adenosine diphosphate; catalysed by Ribokinase (RBKS); EC 2.7.1.15; in Cytosol
16. β-D-Glucose 6-phosphate <=> Glucose 6-phosphate; catalysed by Glucose-6-phosphate isomerase (GPI); EC 5.3.1.9; in Cytosol
17. Adenosine triphosphate + D-Ribose => Adenosine diphosphate + D-Ribose 5-phosphate; catalysed by Ribokinase (RBKS); EC 2.7.1.15; in Cytosol
18. Ribose 1-phosphate <=> D-Ribose 5-phosphate; catalysed by Phosphoglucomutase-1 (PGM1); EC 5.4.2.2; in Cytosol

Linked pathways
Histidine Metabolism (SMP0000044) via Phosphoribosyl pyrophosphate; Glycolysis (SMP0000040) via D-Glyceraldehyde 3-phosphate, Fructose 6-phosphate; Pyrimidine Metabolism (SMP0000046) via Phosphoribosyl pyrophosphate; Purine Metabolism (SMP0000050) via Phosphoribosyl pyrophosphate; Phenylalanine and Tyrosine Metabolism (SMP0000008) via D-Erythrose 4-phosphate; Vitamin B6 Metabolism (SMP0000017) via D-Erythrose 4-phosphate

Proteins
6-phosphogluconolactonase (PGLS, O95336); Glucose-6-phosphate 1-dehydrogenase (G6PD, P11413); Transaldolase (TALDO1, P37837); Fructose-1,6-bisphosphatase 1 (FBP1, P09467); Transketolase (TKT, P29401); Glucose-6-phosphate isomerase (GPI, P06744); Putative deoxyribose-phosphate aldolase (DERA, Q9Y315); Ribose-phosphate pyrophosphokinase 3 (PRPS1L1, P21108); 6-phosphofructokinase, liver type (PFKL, P17858); 6-phosphogluconate dehydrogenase, decarboxylating (PGD, P52209); Fructose-bisphosphate aldolase A (ALDOA, P04075); Ribose-5-phosphate isomerase (RPIA, P49247); Ribokinase (RBKS, Q9H477); Ribulose-phosphate 3-epimerase (RPE, Q96AT9); Phosphoglucomutase-1 (PGM1, P36871)

Metabolites
6-Phosphogluconic acid; Acetaldehyde; Adenosine diphosphate; Adenosine monophosphate; Adenosine triphosphate; Carbon dioxide; D-Erythrose 4-phosphate; D-Glyceraldehyde 3-phosphate; D-Ribose; D-Ribose 5-phosphate; D-Ribulose 5-phosphate; D-Sedoheptulose 7-phosphate; Deoxyribose 1-phosphate; Deoxyribose 5-phosphate; Dihydroxyacetone phosphate; Fructose 1,6-bisphosphate; Fructose 6-phosphate; Gluconolactone; Glucose 6-phosphate; NADP; NADPH; Phosphate; Phosphoribosyl pyrophosphate; Ribose 1-phosphate; Water; Xylulose 5-phosphate; β-D-Glucose 6-phosphate

References
PMID 22510381, PMID 17613166, PMID 23315216, PMID 25037503, PMID 3515319, PMID 2428611, PMID 2836867, PMID 10518023, PMID 15489334, PMID 19413330, PMID 7758956, PMID 21269460